MNXR132247: subtilisin

Reaction: N-Acetyl-2-hydroxy-L-tryptophan (MNXM168425) + methanol (MNXM729799) = N-Acetyl-2-hydroxy-L-tryptophan methyl ester (MNXM168426) + H2O (WATER)
Not balanced or not checked.
Compounds:
- N-Acetyl-2-hydroxy-L-tryptophan (MNXM168425; sabiorkM:29196)
- methanol (MNXM729799; chebi:17790), CH4O, charge 0, SMILES [H]OC([H])([H])[H]
- N-Acetyl-2-hydroxy-L-tryptophan methyl ester (MNXM168426; sabiorkM:29197)
- H2O (WATER; mnx:WATER), H2O, charge 0, SMILES [H]O[H]
EC numbers: 3.4.21.62 (subtilisin)

The same reaction in each source database:
- SABIO-RK 13696: H2O + N-Acetyl-2-hydroxy-L-tryptophan methyl ester = Methanol + N-Acetyl-2-hydroxy-L-tryptophan
